Reactions and enzymes of one metabolic pathway
- beta-cubebene synthase (EC 4.2.3.128): (2E,6E)-farnesyl diphosphate = beta-cubebene + diphosphate
   note: natural substrates
   ids: MetaCyc RXN-8604; SABIO-RK 14210; BRENDA BR50126
Gene names in square brackets are Swiss-Prot proteins with that EC number.

Pathway: beta-cubebene biosynthesis (MetaCyc pathway; reactions matched in BKMS-react)